Maltotetraose (Homo sapiens): relations recorded in Recon X
The pairs below are inferred automatically from reactions and complexes. Any citations are for those, not for the pair itself.

Maltotetraose is produced from D-fructose [PMID 385176, 890964, 8528071]; D-glucopyranose [PMID 385176, 890964, 8528071]; alpha-maltotriose [PMID 385176, 890964, 8528071]; maltopentaose [PMID 385176, 890964, 8528071].
Maltotetraose is used to produce D-fructose [PMID 385176, 890964, 8528071]; D-glucopyranose [PMID 385176, 890964, 8528071]; alpha-maltotriose [PMID 385176, 890964, 8528071]; maltopentaose [PMID 385176, 890964, 8528071].
Maltotetraose reacts with D-fructose [PMID 385176, 890964, 8528071]; D-glucopyranose [PMID 385176, 890964, 8528071].